MNXR183082: reaction in the MetaNetX namespace

Reaction: D-glucuronate (MNXM1105765) + N,6-O-Disulfo-D-glucosamine (MNXM162690) = (GlcA)1(GlcN)1(S)2 (MNXM174049) + H2O (WATER)
Not balanced or not checked.

The same reaction in each source database:
- ModelSEED rxn39618: H2O + (GlcA)1(GlcN)1(S)2 = Glucuronate + N2,6-Disulfo-D-glucosamine
